TOMM70 (translocase of outer mitochondrial membrane 70 homolog A (S. cerevisiae))
Signalling relations curated in SPIKE. Organism: Homo sapiens.

Upstream: MYC activates (+) TOMM70 by transcription regulation. MYC putative target genes [Zeller 2006, PMID 17093053]